# RBL2 (RB transcriptional corepressor like 2)

Organism: Homo sapiens
Source: PhosphoSitePlus regulatory sites

Modified sites with a known effect (19):
- T401 phosphorylation: SKALRIStPLTGVRY | function: molecular association, regulation | process: cell cycle regulation; transcription, induced | protein binding: E2F4 (disrupted) | PMID 11157749; 12006580; 28289097
- S413 phosphorylation: VRYIKENsPCVTPVS | function: molecular association, regulation | process: cell cycle regulation | protein binding: E2F4 (disrupted) | PMID 11157749; 12006580
- T417 phosphorylation: KENSPCVtPVSTATH | domain RB_A | function: molecular association, regulation | process: cell cycle regulation | protein binding: E2F4 (disrupted) | PMID 11157749
- S639 phosphorylation: DEICIAGsPLTPRRV | function: molecular association, regulation | process: cell cycle regulation | protein binding: E2F4 (disrupted) | PMID 11157749; 12006580
- T642 phosphorylation: CIAGSPLtPRRVTEV | function: molecular association, regulation | process: cell cycle regulation | protein binding: E2F4 (disrupted) | PMID 11157749
- S662 phosphorylation: GLGRSITsPTTLYDR | function: molecular association, regulation | process: cell cycle regulation | protein binding: E2F4 (disrupted) | PMID 11157749; 12006580
- S672 phosphorylation: TLYDRYSsPPASTTR | function: protein degradation; molecular association, regulation | process: cell cycle regulation; transcription, induced | protein binding: SKP2 (induced); E2F4 (disrupted); LIN9 (disrupted); DKFZp686L1814 (disrupted) | PMID 11157749; 12006580; 12435635; 28289097; 35235778
- S688 phosphorylation: RLFVENDsPSDGGTP | function: molecular association, regulation | process: cell cycle regulation | protein binding: E2F4 (disrupted) | PMID 11157749
- T694 phosphorylation: DSPSDGGtPGRMPPQ | function: molecular association, regulation | process: cell cycle regulation | protein binding: E2F4 (disrupted) | PMID 11157749
- S948 phosphorylation: SGSSDSRsHQNSPTE | domain RB_B | function: molecular association, regulation | process: cell cycle regulation | protein binding: E2F4 (disrupted) | PMID 11157749
- S952 phosphorylation: DSRSHQNsPTELNKD | domain RB_B | function: molecular association, regulation | process: cell cycle regulation | protein binding: E2F4 (disrupted) | PMID 11157749
- S966 phosphorylation: DRTSRDSsPVMRSSS | domain RB_B | function: molecular association, regulation | process: cell cycle regulation | protein binding: E2F4 (disrupted) | PMID 11157749
- T986 phosphorylation: QPSSAPPtPTRLTGA | domain RB_B | function: molecular association, regulation | process: cell cycle regulation | protein binding: E2F4 (disrupted) | PMID 11157749
- S1035 phosphorylation: NMDAPPLsPYPFVRT | function: molecular association, regulation | process: cell cycle regulation; transcription, induced | protein binding: E2F4 (disrupted) | PMID 11157749; 12006580; 28289097
- S1044 phosphorylation: YPFVRTGsPRRIQLS | function: molecular association, regulation | process: cell cycle regulation | protein binding: E2F4 (disrupted) | PMID 11157749; 12006580
- S1068 phosphorylation: HKNETMLsPREKIFY | function: molecular association, regulation | process: cell cycle regulation | protein binding: E2F4 (disrupted) | PMID 11157749
- S1080 phosphorylation: IFYYFSNsPSKRLRE | function: molecular association, regulation; intracellular localization | process: cell cycle regulation | protein binding: KPNA1 (disrupted); E2F4 (disrupted) | PMID 11157749; 12006580; 20857408
- T1097 phosphorylation: SMIRTGEtPTKKRGI | function: molecular association, regulation; intracellular localization | process: cell cycle regulation | protein binding: KPNA1 (disrupted); E2F4 (disrupted) | PMID 11157749; 20857408
- S1112 phosphorylation: LLEDGSEsPAKRICP | function: molecular association, regulation | process: cell cycle regulation | protein binding: E2F4 (disrupted) | PMID 11157749; 12006580

Protein type: Transcription, coactivator/corepressor; Tumor suppressor
UniProt: Q08999
